glutamate degradation VII

Organism: Mus musculus
Source: MouseCyc (gene list; steps from MetaCyc)

Genes (4): Got2, Sucla2, Suclg1, Fh1

Identifier: GLUTOXA-PWY
